Caption: Orange boxes: WM-266-4 melanoma proteins identified in the present study. Green boxes: proteins that have been missed in this study (for either technical or biological reasons). Red fonts indicate protein products of oncogenes or tumor suppressor genes involved in the disease. The bioinformatics tool engaged was the KEGG pathway maps.
Paper: Deep-proteome mapping of WM-266-4 human metastatic melanoma cells: From oncogenic addiction to druggable targets. Eumorphia G. Konstantakou, et al. PLoS One. 2017;12(2):e0171512. PMC5291375, F2
Pathway figure: Deep-proteome mapping of WM-266-4 human metastatic melanoma cells: From oncogenic addiction to druggable targets
